# Thymus
Organism: Homo sapiens
Source: PanglaoDB, organ

Members (22):
BCL6, CD1A, CD1D, CD2, CD27, CD28, CD38, CD4, CD5, CD69, CD8A, CD99, CIDEA, CXCR4, EZR, IL2RA, NOTCH1, SLAMF1, TAGAP, TNF, TSHR, UCP2